Organism: Rattus norvegicus
Assembly: Heteropentamer

Components:
1. Gabrd (Gamma-aminobutyric acid receptor subunit delta, UniProt P18506), 1 copy
2. Gabra6 (Gamma-aminobutyric acid receptor subunit alpha-6, UniProt P30191), 2 copies
3. Gabrb2 (Gamma-aminobutyric acid receptor subunit beta-2, UniProt P63138), 2 copies

Ligands: Gamma-aminobutyric acid (CHEBI:16865)
Rhea reactions: RHEA:29823
Evidence: biological system reconstruction evidence based on paralogy evidence used in manual assertion (ECO:0005546)
References: PMID 34417930, PMID 18790874

Complex: GABA-A receptor, alpha6-beta2-delta
Complex Portal accession: CPX-407
Also called: Gamma-aminobutyric acid (GABA-A) receptor; GABRA6-GABRB2-GABRD receptor; GABA-A (a6-b2-d) receptor; GABA-A receptor alpha6-beta2-delta

Ligand-gated chloride channel which acts as the main driver of fast inhibitory neurotransmission in the nervous system. GABA (CHEBI:16865), the major inhibitory neurotransmitter in the vertebrate brain, mediates neuronal inhibition by binding to the GABA/benzodiazepine receptor and opening a chloride ion-selective pore. GABA-A receptors assemble in specific combinations of receptor subunits from a pool of nineteen in a cell-type specific manner, giving rise to receptors with distinct distributions and functions in both physiological and disease states. Their many allosteric sites, which bind compounds with anticonvulsant, anti-anxiety, analgesic, sedative and anaesthetic properties make GABA-A receptors attractive drug targets.

Properties: Receptor components comprise an extracellular domain (ECD) rich in beta-sheets, a transmembrane domain (TMD) consisting of four alpha helices, and two intracellular, unstructured loops; a short M1–2 and a longer M3–4 loop, connecting the alpha-helices. The ECDs harbor the sites for the natural agonist GABA and drugs, such as benzodiazepines, while the TMD hosts the binding site for allosteric modulators such as endogenous neurosteroids.

Gene Ontology: GABA-A receptor complex (GO:1902711); chloride channel activity (GO:0005254); GABA-A receptor activity (GO:0004890); neurotransmitter receptor activity (GO:0030594); gamma-aminobutyric acid signaling pathway (GO:0007214)